A mathematical model

89. PKC_minus_active_slash_PKC_minus_phosph_minus_ng_minus_CaM_2: PKC_minus_active_slash_PKC_minus_phosph_minus_ng_minus_CaM_slash_PKC_minus_phosph_minus_ng_minus_CaM_cplx [geometry] => CaM_slash_CaM [geometry] + CaM_slash_neurogranin_star_ [geometry] + PKC_minus_active [geometry]
   rate = k3 * PKC_minus_active_slash_PKC_minus_phosph_minus_ng_minus_CaM_slash_PKC_minus_phosph_minus_ng_minus_CaM_cplx
   with k3 = 5.25e-16 litre second^-1
90. PKC_minus_active_slash_phosph_minus_AC2_1: AC_slash_AC2 [geometry] + PKC_minus_active [geometry] <=> PKC_minus_active_slash_phosph_minus_AC2_slash_phosph_minus_AC2_cplx [geometry]
   rate = k1 * AC_slash_AC2 * PKC_minus_active - k2 * PKC_minus_active_slash_phosph_minus_AC2_slash_phosph_minus_AC2_cplx
   with k1 = 9.00005e-16 litre^2 10^-6 mole^-1 second^-1, k2 = 2.4e-14 litre second^-1
   Phorbol esters have little effect on AC1 or on the Gs-stimulation of AC2. So in this model we are only dealing with the increase in basal activation of AC2 induced by PKC k1 = 1.66e-6 k2 = 16 k3 =4
91. PKC_minus_active_slash_phosph_minus_AC2_2: PKC_minus_active_slash_phosph_minus_AC2_slash_phosph_minus_AC2_cplx [geometry] => AC_slash_AC2_star_ [geometry] + PKC_minus_active [geometry]
   rate = k3 * PKC_minus_active_slash_phosph_minus_AC2_slash_phosph_minus_AC2_cplx
   with k3 = 6e-15 litre second^-1
92. PLA2_slash_PLA2_minus_Ca_star__slash_kenz_1: PLA2_slash_APC [geometry] + PLA2_slash_PLA2_minus_Ca_star_ [geometry] <=> PLA2_slash_PLA2_minus_Ca_star__slash_kenz_slash_kenz_cplx [geometry]
   rate = k1 * PLA2_slash_APC * PLA2_slash_PLA2_minus_Ca_star_ - k2 * PLA2_slash_PLA2_minus_Ca_star__slash_kenz_slash_kenz_cplx
   with k1 = 2.025e-15 litre^2 10^-6 mole^-1 second^-1, k2 = 3.24e-14 litre second^-1
   10 x raise oct22 12 x oct 24, set k2 = 4 * k3
93. PLA2_slash_PLA2_minus_Ca_star__slash_kenz_2: PLA2_slash_PLA2_minus_Ca_star__slash_kenz_slash_kenz_cplx [geometry] => AA [geometry] + PLA2_slash_PLA2_minus_Ca_star_ [geometry]
   rate = k3 * PLA2_slash_PLA2_minus_Ca_star__slash_kenz_slash_kenz_cplx
   with k3 = 8.1e-15 litre second^-1
94. PLA2_slash_PIP2_minus_PLA2_star__slash_kenz_1: PLA2_slash_APC [geometry] + PLA2_slash_PIP2_minus_PLA2_star_ [geometry] <=> PLA2_slash_PIP2_minus_PLA2_star__slash_kenz_slash_kenz_cplx [geometry]
   rate = k1 * PLA2_slash_APC * PLA2_slash_PIP2_minus_PLA2_star_ - k2 * PLA2_slash_PIP2_minus_PLA2_star__slash_kenz_slash_kenz_cplx
   with k1 = 4.14005e-15 litre^2 10^-6 mole^-1 second^-1, k2 = 6.624e-14 litre second^-1
   10 X raise oct 22 12 X further raise oct 24 to allow for correct conc of enzyme
95. PLA2_slash_PIP2_minus_PLA2_star__slash_kenz_2: PLA2_slash_PIP2_minus_PLA2_star__slash_kenz_slash_kenz_cplx [geometry] => AA [geometry] + PLA2_slash_PIP2_minus_PLA2_star_ [geometry]
   rate = k3 * PLA2_slash_PIP2_minus_PLA2_star__slash_kenz_slash_kenz_cplx
   with k3 = 1.656e-14 litre second^-1
96. PLA2_slash_PIP2_minus_Ca_minus_PLA2_star__slash_kenz_1: PLA2_slash_APC [geometry] + PLA2_slash_PIP2_minus_Ca_minus_PLA2_star_ [geometry] <=> PLA2_slash_PIP2_minus_Ca_minus_PLA2_star__slash_kenz_slash_kenz_cplx [geometry]
   rate = k1 * PLA2_slash_APC * PLA2_slash_PIP2_minus_Ca_minus_PLA2_star_ - k2 * PLA2_slash_PIP2_minus_Ca_minus_PLA2_star__slash_kenz_slash_kenz_cplx
   with k1 = 1.35e-14 litre^2 10^-6 mole^-1 second^-1, k2 = 2.16e-13 litre second^-1
   10 x raise oct 22 12 x and rescale for k2 = 4 * k3 convention oct 24 Increase further to get the match to expt, which was spoilt due to large accumulation of PLA2 in the enzyme complexed forms. Lets raise k3, leaving the others at k1 = 1.5e-5 and k2 = 144 since they are large already.
97. PLA2_slash_PIP2_minus_Ca_minus_PLA2_star__slash_kenz_2: PLA2_slash_PIP2_minus_Ca_minus_PLA2_star__slash_kenz_slash_kenz_cplx [geometry] => AA [geometry] + PLA2_slash_PIP2_minus_Ca_minus_PLA2_star_ [geometry]
   rate = k3 * PLA2_slash_PIP2_minus_Ca_minus_PLA2_star__slash_kenz_slash_kenz_cplx
   with k3 = 5.4e-14 litre second^-1
98. PLA2_slash_DAG_minus_Ca_minus_PLA2_star__slash_kenz_1: PLA2_slash_APC [geometry] + PLA2_slash_DAG_minus_Ca_minus_PLA2_star_ [geometry] <=> PLA2_slash_DAG_minus_Ca_minus_PLA2_star__slash_kenz_slash_kenz_cplx [geometry]
   rate = k1 * PLA2_slash_APC * PLA2_slash_DAG_minus_Ca_minus_PLA2_star_ - k2 * PLA2_slash_DAG_minus_Ca_minus_PLA2_star__slash_kenz_slash_kenz_cplx
   with k1 = 2.25004e-14 litre^2 10^-6 mole^-1 second^-1, k2 = 3.6e-13 litre second^-1
   10 X raise oct 22 12 X raise oct 24 + conversion to k2 =4 * k3
99. PLA2_slash_DAG_minus_Ca_minus_PLA2_star__slash_kenz_2: PLA2_slash_DAG_minus_Ca_minus_PLA2_star__slash_kenz_slash_kenz_cplx [geometry] => AA [geometry] + PLA2_slash_DAG_minus_Ca_minus_PLA2_star_ [geometry]
   rate = k3 * PLA2_slash_DAG_minus_Ca_minus_PLA2_star__slash_kenz_slash_kenz_cplx
   with k3 = 9e-14 litre second^-1
100. PLA2_slash_PLA2_star__minus_Ca_slash_kenz_1: PLA2_slash_APC [geometry] + PLA2_slash_PLA2_star__minus_Ca [geometry] <=> PLA2_slash_PLA2_star__minus_Ca_slash_kenz_slash_kenz_cplx [geometry]
   rate = k1 * PLA2_slash_APC * PLA2_slash_PLA2_star__minus_Ca - k2 * PLA2_slash_PLA2_star__minus_Ca_slash_kenz_slash_kenz_cplx
   with k1 = 4.49996e-14 litre^2 10^-6 mole^-1 second^-1, k2 = 7.2e-13 litre second^-1
   This form should be 3 to 6 times as fast as the Ca-only form. I have scaled by 4x which seems to give a 5x rise. 10x raise Oct 22 12 x oct 24, changed k2 = 4 * k3
101. PLA2_slash_PLA2_star__minus_Ca_slash_kenz_2: PLA2_slash_PLA2_star__minus_Ca_slash_kenz_slash_kenz_cplx [geometry] => AA [geometry] + PLA2_slash_PLA2_star__minus_Ca [geometry]
   rate = k3 * PLA2_slash_PLA2_star__minus_Ca_slash_kenz_slash_kenz_cplx
   with k3 = 1.8e-13 litre second^-1
102. MAPK_star__slash_MAPK_star__1: PLA2_slash_PLA2_minus_cytosolic [geometry] + MAPK_star_ [geometry] <=> MAPK_star__slash_MAPK_star__slash_MAPK_star__cplx [geometry]
   rate = k1 * PLA2_slash_PLA2_minus_cytosolic * MAPK_star_ - k2 * MAPK_star__slash_MAPK_star__slash_MAPK_star__cplx
   with k1 = 2.92505e-15 litre^2 10^-6 mole^-1 second^-1, k2 = 6e-14 litre second^-1
   Km = 25uM @ 50 uM ATP and 1mg/ml MBP (huge XS of substrate) Vmax = 4124 pmol/min/ml at a conc of 125 pmol/ml of enz, so: k3 = .5/sec (rate limiting) k1 = (k2 + k3)/Km = (.5 + 0)/(25*6e5) = 2e-8 (#/cell)^-1 #s from Sanghera et al JBC 265 pp 52 , 1990. From Nemenoff et al JBC 268(3):1960-1964 - using Sanghera\'s 1e-4 ratio of MAPK to protein, we get k3 = 7/sec from 1000 pmol/min/mg fig 5
103. MAPK_star__slash_MAPK_star__2: MAPK_star__slash_MAPK_star__slash_MAPK_star__cplx [geometry] => PLA2_slash_PLA2_star_ [geometry] + MAPK_star_ [geometry]
   rate = k3 * MAPK_star__slash_MAPK_star__slash_MAPK_star__cplx
   with k3 = 1.5e-14 litre second^-1
104. MAPK_star__slash_MAPK_star__minus_feedback_1: MAPK_slash_craf_minus_1_star_ [geometry] + MAPK_star_ [geometry] <=> MAPK_star__slash_MAPK_star__minus_feedback_slash_MAPK_star__minus_feedback_cplx [geometry]
   rate = k1 * MAPK_slash_craf_minus_1_star_ * MAPK_star_ - k2 * MAPK_star__slash_MAPK_star__minus_feedback_slash_MAPK_star__minus_feedback_cplx
   with k1 = 2.92505e-15 litre^2 10^-6 mole^-1 second^-1, k2 = 6e-14 litre second^-1
   Ueki et al JBC 269(22):15756-15761 show the presence of this step, but not the rate consts, which are derived from Sanghera et al JBC 265(1):52-57, 1990, see the deriv in the MAPK* notes.
105. MAPK_star__slash_MAPK_star__minus_feedback_2: MAPK_star__slash_MAPK_star__minus_feedback_slash_MAPK_star__minus_feedback_cplx [geometry] => MAPK_slash_craf_minus_1_star__star_ [geometry] + MAPK_star_ [geometry]
   rate = k3 * MAPK_star__slash_MAPK_star__minus_feedback_slash_MAPK_star__minus_feedback_cplx
   with k3 = 1.5e-14 litre second^-1
106. MAPK_star__slash_phosph_Sos_1: Sos_slash_Sos [geometry] + MAPK_star_ [geometry] <=> MAPK_star__slash_phosph_Sos_slash_phosph_Sos_cplx [geometry]
   rate = k1 * Sos_slash_Sos * MAPK_star_ - k2 * MAPK_star__slash_phosph_Sos_slash_phosph_Sos_cplx
   with k1 = 2.92505e-14 litre^2 10^-6 mole^-1 second^-1, k2 = 6e-14 litre second^-1
   See Porfiri and McCormick JBC 271:10 pp5871 1996 for the existence of this step. We\'ll take the rates from the ones used for the phosph of Raf by MAPK. Sep 17 1997: The transient activation curve matches better with k1 up by 10 x.
107. MAPK_star__slash_phosph_Sos_2: MAPK_star__slash_phosph_Sos_slash_phosph_Sos_cplx [geometry] => Sos_slash_Sos_star_ [geometry] + MAPK_star_ [geometry]
   rate = k3 * MAPK_star__slash_phosph_Sos_slash_phosph_Sos_cplx
   with k3 = 1.5e-14 litre second^-1
108. PLCbeta_slash_PLC_minus_Ca_slash_PLC_minus_Ca_1: PIP2 [geometry] + PLCbeta_slash_PLC_minus_Ca [geometry] <=> PLCbeta_slash_PLC_minus_Ca_slash_PLC_minus_Ca_slash_PLC_minus_Ca_cplx [geometry]
   rate = k1 * PIP2 * PLCbeta_slash_PLC_minus_Ca - k2 * PLCbeta_slash_PLC_minus_Ca_slash_PLC_minus_Ca_slash_PLC_minus_Ca_cplx
   with k1 = 3.78e-15 litre^2 10^-6 mole^-1 second^-1, k2 = 6e-14 litre second^-1
   From Sternweis et al Phil Trans R Soc Lond 1992, also matched by Homma et al. k1 = 1.5e-5, now 4.2e-6 k2 = 70/sec; now 40/sec k3 = 17.5/sec; now 10/sec Note that the wording in Sternweis et al is ambiguous re the Km.
109. PLCbeta_slash_PLC_minus_Ca_slash_PLC_minus_Ca_2: PLCbeta_slash_PLC_minus_Ca_slash_PLC_minus_Ca_slash_PLC_minus_Ca_cplx [geometry] => DAG [geometry] + IP3 [geometry] + PLCbeta_slash_PLC_minus_Ca [geometry]
   rate = k3 * PLCbeta_slash_PLC_minus_Ca_slash_PLC_minus_Ca_slash_PLC_minus_Ca_cplx
   with k3 = 1.5e-14 litre second^-1
110. PLCbeta_slash_PLC_minus_Ca_minus_Gq_slash_PLCb_minus_Ca_minus_Gq_1: PIP2 [geometry] + PLCbeta_slash_PLC_minus_Ca_minus_Gq [geometry] <=> PLCbeta_slash_PLC_minus_Ca_minus_Gq_slash_PLCb_minus_Ca_minus_Gq_slash_PLCb_minus_Ca_minus_Gq_cplx [geometry]
   rate = k1 * PIP2 * PLCbeta_slash_PLC_minus_Ca_minus_Gq - k2 * PLCbeta_slash_PLC_minus_Ca_minus_Gq_slash_PLCb_minus_Ca_minus_Gq_slash_PLCb_minus_Ca_minus_Gq_cplx
   with k1 = 7.19996e-14 litre^2 10^-6 mole^-1 second^-1, k2 = 2.88e-13 litre second^-1
   From Sternweis et al, Phil Trans R Soc Lond 1992, and the values from other refs eg Homma et al JBC 263(14) pp6592 1988 match. k1 = 5e-5/sec k2 = 240/sec; now 120/sec k3 = 60/sec; now 30/sec Note that the wording in Sternweis et al is ambiguous wr. to the Km for Gq vs non-Gq states of PLC. K1 is still a bit too low. Raise to 7e-5 9 Jun 1996: k1 was 0.0002, changed to 5e-5
111. PLCbeta_slash_PLC_minus_Ca_minus_Gq_slash_PLCb_minus_Ca_minus_Gq_2: PLCbeta_slash_PLC_minus_Ca_minus_Gq_slash_PLCb_minus_Ca_minus_Gq_slash_PLCb_minus_Ca_minus_Gq_cplx [geometry] => DAG [geometry] + IP3 [geometry] + PLCbeta_slash_PLC_minus_Ca_minus_Gq [geometry]
   rate = k3 * PLCbeta_slash_PLC_minus_Ca_minus_Gq_slash_PLCb_minus_Ca_minus_Gq_slash_PLCb_minus_Ca_minus_Gq_cplx
   with k3 = 7.2e-14 litre second^-1
112. MAPK_slash_MAPKK_star__slash_MAPKKtyr_1: MAPK_slash_MAPK [geometry] + MAPK_slash_MAPKK_star_ [geometry] <=> MAPK_slash_MAPKK_star__slash_MAPKKtyr_slash_MAPKKtyr_cplx [geometry]
   rate = k1 * MAPK_slash_MAPK * MAPK_slash_MAPKK_star_ - k2 * MAPK_slash_MAPKK_star__slash_MAPKKtyr_slash_MAPKKtyr_cplx
   with k1 = 4.86e-14 litre^2 10^-6 mole^-1 second^-1, k2 = 1.8e-15 litre second^-1
   The actual MAPKK is 2 forms from Seger et al JBC 267:20 14373(1992) Vmax = 150nmol/min/mg From Haystead et al FEBS 306(1):17-22 we get Km=46.6nM for at least one of the phosphs. Putting these together: k3=0.15/sec, scale to get k2=0.6. k1=0.75/46.6nM=2.7e-5
113. MAPK_slash_MAPKK_star__slash_MAPKKtyr_2: MAPK_slash_MAPKK_star__slash_MAPKKtyr_slash_MAPKKtyr_cplx [geometry] => MAPK_slash_MAPK_minus_tyr [geometry] + MAPK_slash_MAPKK_star_ [geometry]
   rate = k3 * MAPK_slash_MAPKK_star__slash_MAPKKtyr_slash_MAPKKtyr_cplx
   with k3 = 4.5e-16 litre second^-1
114. MAPK_slash_MAPKK_star__slash_MAPKKthr_1: MAPK_slash_MAPK_minus_tyr [geometry] + MAPK_slash_MAPKK_star_ [geometry] <=> MAPK_slash_MAPKK_star__slash_MAPKKthr_slash_MAPKKthr_cplx [geometry]
   rate = k1 * MAPK_slash_MAPK_minus_tyr * MAPK_slash_MAPKK_star_ - k2 * MAPK_slash_MAPKK_star__slash_MAPKKthr_slash_MAPKKthr_cplx
   with k1 = 4.86e-14 litre^2 10^-6 mole^-1 second^-1, k2 = 1.8e-15 litre second^-1
   Rate consts same as for MAPKKtyr.
115. MAPK_slash_MAPKK_star__slash_MAPKKthr_2: MAPK_slash_MAPKK_star__slash_MAPKKthr_slash_MAPKKthr_cplx [geometry] => MAPK_star_ [geometry] + MAPK_slash_MAPKK_star_ [geometry]
   rate = k3 * MAPK_slash_MAPKK_star__slash_MAPKKthr_slash_MAPKKthr_cplx
   with k3 = 4.5e-16 litre second^-1
116. PP1_minus_active_slash_Deph_minus_thr305_1: CaMKII_slash_CaMKII_star__star__star_ [geometry] + PP1_minus_active [geometry] <=> PP1_minus_active_slash_Deph_minus_thr305_slash_Deph_minus_thr305_cplx [geometry]
   rate = k1 * CaMKII_slash_CaMKII_star__star__star_ * PP1_minus_active - k2 * PP1_minus_active_slash_Deph_minus_thr305_slash_Deph_minus_thr305_cplx
   with k1 = 5.14796e-16 litre^2 10^-6 mole^-1 second^-1, k2 = 2.1e-15 litre second^-1
117. PP1_minus_active_slash_Deph_minus_thr305_2: PP1_minus_active_slash_Deph_minus_thr305_slash_Deph_minus_thr305_cplx [geometry] => CaMKII_slash_CaMKII_minus_thr286 [geometry] + PP1_minus_active [geometry]
   rate = k3 * PP1_minus_active_slash_Deph_minus_thr305_slash_Deph_minus_thr305_cplx
   with k3 = 5.25e-16 litre second^-1
118. MAPK_slash_Raf_minus_GTP_minus_Ras_slash_Raf_minus_GTP_minus_Ras_dot_1_1: MAPK_slash_MAPKK [geometry] + MAPK_slash_Raf_minus_GTP_minus_Ras [geometry] <=> MAPK_slash_Raf_minus_GTP_minus_Ras_slash_Raf_minus_GTP_minus_Ras_dot_1_slash_Raf_minus_GTP_minus_Ras_dot_1_cplx [geometry]
   rate = k1 * MAPK_slash_MAPKK * MAPK_slash_Raf_minus_GTP_minus_Ras - k2 * MAPK_slash_Raf_minus_GTP_minus_Ras_slash_Raf_minus_GTP_minus_Ras_dot_1_slash_Raf_minus_GTP_minus_Ras_dot_1_cplx
   with k1 = 1.41426e-14 litre^2 10^-6 mole^-1 second^-1, k2 = 1.8e-15 litre second^-1
   Kinetics are the same as for the craf_1* activity, ie., k1=5.5e-6, k2=0.42, k3 = 0.105 These are basedo n Force et al PNAS USA 91 1270-1274, 1994., but k1 is scaled up 5x (ie., Km is scaled down 5x to the value used here and for craf_1* activity: Km = 0.1591).
119. MAPK_slash_Raf_minus_GTP_minus_Ras_slash_Raf_minus_GTP_minus_Ras_dot_1_2: MAPK_slash_Raf_minus_GTP_minus_Ras_slash_Raf_minus_GTP_minus_Ras_dot_1_slash_Raf_minus_GTP_minus_Ras_dot_1_cplx [geometry] => MAPK_slash_MAPKK_minus_ser [geometry] + MAPK_slash_Raf_minus_GTP_minus_Ras [geometry]
   rate = k3 * MAPK_slash_Raf_minus_GTP_minus_Ras_slash_Raf_minus_GTP_minus_Ras_dot_1_slash_Raf_minus_GTP_minus_Ras_dot_1_cplx
   with k3 = 4.5e-16 litre second^-1
120. MAPK_slash_Raf_minus_GTP_minus_Ras_slash_Raf_minus_GTP_minus_Ras_dot_2_1: MAPK_slash_MAPKK_minus_ser [geometry] + MAPK_slash_Raf_minus_GTP_minus_Ras [geometry] <=> MAPK_slash_Raf_minus_GTP_minus_Ras_slash_Raf_minus_GTP_minus_Ras_dot_2_slash_Raf_minus_GTP_minus_Ras_dot_2_cplx [geometry]
   rate = k1 * MAPK_slash_MAPKK_minus_ser * MAPK_slash_Raf_minus_GTP_minus_Ras - k2 * MAPK_slash_Raf_minus_GTP_minus_Ras_slash_Raf_minus_GTP_minus_Ras_dot_2_slash_Raf_minus_GTP_minus_Ras_dot_2_cplx
   with k1 = 1.41426e-14 litre^2 10^-6 mole^-1 second^-1, k2 = 1.8e-15 litre second^-1
   Kinetics are the same as for the craf_1* activity, ie., k1=5.5e-6, k2=0.42, k3 = 0.105 These are basedo n Force et al PNAS USA 91 1270-1274, 1994., but k1 is scaled up 5x (ie., Km is scaled down 5x to the value used here and for craf_1* activity: Km = 0.1591).
121. MAPK_slash_Raf_minus_GTP_minus_Ras_slash_Raf_minus_GTP_minus_Ras_dot_2_2: MAPK_slash_Raf_minus_GTP_minus_Ras_slash_Raf_minus_GTP_minus_Ras_dot_2_slash_Raf_minus_GTP_minus_Ras_dot_2_cplx [geometry] => MAPK_slash_MAPKK_star_ [geometry] + MAPK_slash_Raf_minus_GTP_minus_Ras [geometry]
   rate = k3 * MAPK_slash_Raf_minus_GTP_minus_Ras_slash_Raf_minus_GTP_minus_Ras_dot_2_slash_Raf_minus_GTP_minus_Ras_dot_2_cplx
   with k3 = 4.5e-16 litre second^-1
122. MAPK_slash_Raf_star__minus_GTP_minus_Ras_slash_Raf_star__minus_GTP_minus_Ras_dot_1_1: MAPK_slash_MAPKK [geometry] + MAPK_slash_Raf_star__minus_GTP_minus_Ras [geometry] <=> MAPK_slash_Raf_star__minus_GTP_minus_Ras_slash_Raf_star__minus_GTP_minus_Ras_dot_1_slash_Raf_star__minus_GTP_minus_Ras_dot_1_cplx [geometry]
   rate = k1 * MAPK_slash_MAPKK * MAPK_slash_Raf_star__minus_GTP_minus_Ras - k2 * MAPK_slash_Raf_star__minus_GTP_minus_Ras_slash_Raf_star__minus_GTP_minus_Ras_dot_1_slash_Raf_star__minus_GTP_minus_Ras_dot_1_cplx
   with k1 = 1.41426e-14 litre^2 10^-6 mole^-1 second^-1, k2 = 1.8e-15 litre second^-1
   Kinetics are the same as for the craf-1* activity, ie., k1=1.1e-6, k2=.42, k3 =0.105 These are based on Force et al PNAS USA 91 1270-1274 1994. These parms cannot reach the observed 4X stim of MAPK. So lets increase the affinity, ie, raise k1 10X to 1.1e-5 Lets take it back down to where it was. Back up to 5X: 5.5e-6
123. MAPK_slash_Raf_star__minus_GTP_minus_Ras_slash_Raf_star__minus_GTP_minus_Ras_dot_1_2: MAPK_slash_Raf_star__minus_GTP_minus_Ras_slash_Raf_star__minus_GTP_minus_Ras_dot_1_slash_Raf_star__minus_GTP_minus_Ras_dot_1_cplx [geometry] => MAPK_slash_MAPKK_minus_ser [geometry] + MAPK_slash_Raf_star__minus_GTP_minus_Ras [geometry]
   rate = k3 * MAPK_slash_Raf_star__minus_GTP_minus_Ras_slash_Raf_star__minus_GTP_minus_Ras_dot_1_slash_Raf_star__minus_GTP_minus_Ras_dot_1_cplx
   with k3 = 4.5e-16 litre second^-1
124. MAPK_slash_Raf_star__minus_GTP_minus_Ras_slash_Raf_star__minus_GTP_minus_Ras_dot_2_1: MAPK_slash_MAPKK_minus_ser [geometry] + MAPK_slash_Raf_star__minus_GTP_minus_Ras [geometry] <=> MAPK_slash_Raf_star__minus_GTP_minus_Ras_slash_Raf_star__minus_GTP_minus_Ras_dot_2_slash_Raf_star__minus_GTP_minus_Ras_dot_2_cplx [geometry]
   rate = k1 * MAPK_slash_MAPKK_minus_ser * MAPK_slash_Raf_star__minus_GTP_minus_Ras - k2 * MAPK_slash_Raf_star__minus_GTP_minus_Ras_slash_Raf_star__minus_GTP_minus_Ras_dot_2_slash_Raf_star__minus_GTP_minus_Ras_dot_2_cplx
   with k1 = 1.41426e-14 litre^2 10^-6 mole^-1 second^-1, k2 = 1.8e-15 litre second^-1
   Same kinetics as other c-raf activated forms. See Force et al PNAS 91 1270-1274 1994. k1 = 1.1e-6, k2 = .42, k3 = 1.05 raise k1 to 5.5e-6
125. MAPK_slash_Raf_star__minus_GTP_minus_Ras_slash_Raf_star__minus_GTP_minus_Ras_dot_2_2: MAPK_slash_Raf_star__minus_GTP_minus_Ras_slash_Raf_star__minus_GTP_minus_Ras_dot_2_slash_Raf_star__minus_GTP_minus_Ras_dot_2_cplx [geometry] => MAPK_slash_MAPKK_star_ [geometry] + MAPK_slash_Raf_star__minus_GTP_minus_Ras [geometry]
   rate = k3 * MAPK_slash_Raf_star__minus_GTP_minus_Ras_slash_Raf_star__minus_GTP_minus_Ras_dot_2_slash_Raf_star__minus_GTP_minus_Ras_dot_2_cplx
   with k3 = 4.5e-16 litre second^-1
126. MKP_minus_1_slash_MKP1_minus_tyr_minus_deph_1: MAPK_slash_MAPK_minus_tyr [geometry] + MKP_minus_1 [geometry] <=> MKP_minus_1_slash_MKP1_minus_tyr_minus_deph_slash_MKP1_minus_tyr_minus_deph_cplx [geometry]
   rate = k1 * MAPK_slash_MAPK_minus_tyr * MKP_minus_1 - k2 * MKP_minus_1_slash_MKP1_minus_tyr_minus_deph_slash_MKP1_minus_tyr_minus_deph_cplx
   with k1 = 4.28571e-15 litre^2 10^-6 mole^-1 second^-1, k2 = 2.4e-14 litre second^-1
   The original kinetics have been modified to obey the k2 = 4 * k3 rule, while keeping kcat and Km fixed. As noted in the NOTES, the only constraining data point is the time course of MAPK dephosphorylation, which this model satisfies. It would be nice to have more accurate estimates of rate consts and MKP-1 levels from the literature. Effective Km : 67 nM kcat = 1.43 umol/min/mg
127. MKP_minus_1_slash_MKP1_minus_tyr_minus_deph_2: MKP_minus_1_slash_MKP1_minus_tyr_minus_deph_slash_MKP1_minus_tyr_minus_deph_cplx [geometry] => MAPK_slash_MAPK [geometry] + MKP_minus_1 [geometry]
   rate = k3 * MKP_minus_1_slash_MKP1_minus_tyr_minus_deph_slash_MKP1_minus_tyr_minus_deph_cplx
   with k3 = 6e-15 litre second^-1
128. MKP_minus_1_slash_MKP1_minus_thr_minus_deph_1: MAPK_star_ [geometry] + MKP_minus_1 [geometry] <=> MKP_minus_1_slash_MKP1_minus_thr_minus_deph_slash_MKP1_minus_thr_minus_deph_cplx [geometry]
   rate = k1 * MAPK_star_ * MKP_minus_1 - k2 * MKP_minus_1_slash_MKP1_minus_thr_minus_deph_slash_MKP1_minus_thr_minus_deph_cplx
   with k1 = 4.28571e-15 litre^2 10^-6 mole^-1 second^-1, k2 = 2.4e-14 litre second^-1
   See MKP1-tyr-deph
129. MKP_minus_1_slash_MKP1_minus_thr_minus_deph_2: MKP_minus_1_slash_MKP1_minus_thr_minus_deph_slash_MKP1_minus_thr_minus_deph_cplx [geometry] => MAPK_slash_MAPK_minus_tyr [geometry] + MKP_minus_1 [geometry]
   rate = k3 * MKP_minus_1_slash_MKP1_minus_thr_minus_deph_slash_MKP1_minus_thr_minus_deph_cplx
   with k3 = 6e-15 litre second^-1
130. PPhosphatase2A_slash_craf_minus_deph_1: MAPK_slash_craf_minus_1_star_ [geometry] + PPhosphatase2A [geometry] <=> PPhosphatase2A_slash_craf_minus_deph_slash_craf_minus_deph_cplx [geometry]
   rate = k1 * MAPK_slash_craf_minus_1_star_ * PPhosphatase2A - k2 * PPhosphatase2A_slash_craf_minus_deph_slash_craf_minus_deph_cplx
   with k1 = 2.87415e-15 litre^2 10^-6 mole^-1 second^-1, k2 = 3.6e-14 litre second^-1
   See parent PPhosphatase2A for parms
131. PPhosphatase2A_slash_craf_minus_deph_2: PPhosphatase2A_slash_craf_minus_deph_slash_craf_minus_deph_cplx [geometry] => MAPK_slash_craf_minus_1 [geometry] + PPhosphatase2A [geometry]
   rate = k3 * PPhosphatase2A_slash_craf_minus_deph_slash_craf_minus_deph_cplx
   with k3 = 9e-15 litre second^-1
132. PPhosphatase2A_slash_MAPKK_minus_deph_1: MAPK_slash_MAPKK_star_ [geometry] + PPhosphatase2A [geometry] <=> PPhosphatase2A_slash_MAPKK_minus_deph_slash_MAPKK_minus_deph_cplx [geometry]
   rate = k1 * MAPK_slash_MAPKK_star_ * PPhosphatase2A - k2 * PPhosphatase2A_slash_MAPKK_minus_deph_slash_MAPKK_minus_deph_cplx
   with k1 = 2.87415e-15 litre^2 10^-6 mole^-1 second^-1, k2 = 3.6e-14 litre second^-1
   See: Kyriakis et al Nature 358 pp 417-421 1992 Ahn et al Curr Op Cell Biol 4:992-999 1992 for this pathway. See parent PPhosphatase2A for parms.
133. PPhosphatase2A_slash_MAPKK_minus_deph_2: PPhosphatase2A_slash_MAPKK_minus_deph_slash_MAPKK_minus_deph_cplx [geometry] => MAPK_slash_MAPKK_minus_ser [geometry] + PPhosphatase2A [geometry]
   rate = k3 * PPhosphatase2A_slash_MAPKK_minus_deph_slash_MAPKK_minus_deph_cplx
   with k3 = 9e-15 litre second^-1
134. PPhosphatase2A_slash_MAPKK_minus_deph_minus_ser_1: MAPK_slash_MAPKK_minus_ser [geometry] + PPhosphatase2A [geometry] <=> PPhosphatase2A_slash_MAPKK_minus_deph_minus_ser_slash_MAPKK_minus_deph_minus_ser_cplx [geometry]
   rate = k1 * MAPK_slash_MAPKK_minus_ser * PPhosphatase2A - k2 * PPhosphatase2A_slash_MAPKK_minus_deph_minus_ser_slash_MAPKK_minus_deph_minus_ser_cplx
   with k1 = 2.87415e-15 litre^2 10^-6 mole^-1 second^-1, k2 = 3.6e-14 litre second^-1
135. PPhosphatase2A_slash_MAPKK_minus_deph_minus_ser_2: PPhosphatase2A_slash_MAPKK_minus_deph_minus_ser_slash_MAPKK_minus_deph_minus_ser_cplx [geometry] => MAPK_slash_MAPKK [geometry] + PPhosphatase2A [geometry]
   rate = k3 * PPhosphatase2A_slash_MAPKK_minus_deph_minus_ser_slash_MAPKK_minus_deph_minus_ser_cplx
   with k3 = 9e-15 litre second^-1
136. PPhosphatase2A_slash_craf_star__star__minus_deph_1: MAPK_slash_craf_minus_1_star__star_ [geometry] + PPhosphatase2A [geometry] <=> PPhosphatase2A_slash_craf_star__star__minus_deph_slash_craf_star__star__minus_deph_cplx [geometry]
   rate = k1 * MAPK_slash_craf_minus_1_star__star_ * PPhosphatase2A - k2 * PPhosphatase2A_slash_craf_star__star__minus_deph_slash_craf_star__star__minus_deph_cplx
   with k1 = 2.87415e-15 litre^2 10^-6 mole^-1 second^-1, k2 = 3.6e-14 litre second^-1
   Ueki et al JBC 269(22) pp 15756-15761 1994 show hyperphosphorylation of craf, so this is there to dephosphorylate it. Identity of phosphatase is not known to me, but it may be PP2A like the rest, so I have made it so.
137. PPhosphatase2A_slash_craf_star__star__minus_deph_2: PPhosphatase2A_slash_craf_star__star__minus_deph_slash_craf_star__star__minus_deph_cplx [geometry] => MAPK_slash_craf_minus_1_star_ [geometry] + PPhosphatase2A [geometry]
   rate = k3 * PPhosphatase2A_slash_craf_star__star__minus_deph_slash_craf_star__star__minus_deph_cplx
   with k3 = 9e-15 litre second^-1
138. Ras_slash_GEF_minus_Gprot_minus_bg_slash_GEF_minus_bg_act_minus_ras_1: Ras_slash_GDP_minus_Ras [geometry] + Ras_slash_GEF_minus_Gprot_minus_bg [geometry] <=> Ras_slash_GEF_minus_Gprot_minus_bg_slash_GEF_minus_bg_act_minus_ras_slash_GEF_minus_bg_act_minus_ras_cplx [geometry]
   rate = k1 * Ras_slash_GDP_minus_Ras * Ras_slash_GEF_minus_Gprot_minus_bg - k2 * Ras_slash_GEF_minus_Gprot_minus_bg_slash_GEF_minus_bg_act_minus_ras_slash_GEF_minus_bg_act_minus_ras_cplx
   with k1 = 2.97e-16 litre^2 10^-6 mole^-1 second^-1, k2 = 1.2e-16 litre second^-1
   Kinetics based on the activation of Gq by the receptor complex in the Gq model (in turn based on the Mahama and Linderman model) k1 = 2e-5, k2 = 1e-10, k3 = 10 (I do not know why they even bother with k2). Lets put k1 at 2e-6 to get a reasonable equilibrium More specific values from, eg.g: Orita et al JBC 268(34) 25542-25546 from rasGRF and smgGDS: k1=3.3e-7; k2 = 0.08, k3 = 0.02
139. Ras_slash_GEF_minus_Gprot_minus_bg_slash_GEF_minus_bg_act_minus_ras_2: Ras_slash_GEF_minus_Gprot_minus_bg_slash_GEF_minus_bg_act_minus_ras_slash_GEF_minus_bg_act_minus_ras_cplx [geometry] => Ras_slash_GTP_minus_Ras [geometry] + Ras_slash_GEF_minus_Gprot_minus_bg [geometry]
   rate = k3 * Ras_slash_GEF_minus_Gprot_minus_bg_slash_GEF_minus_bg_act_minus_ras_slash_GEF_minus_bg_act_minus_ras_cplx
   with k3 = 3e-17 litre second^-1
140. Ras_slash_GEF_star__slash_GEF_star__minus_act_minus_ras_1: Ras_slash_GDP_minus_Ras [geometry] + Ras_slash_GEF_star_ [geometry] <=> Ras_slash_GEF_star__slash_GEF_star__minus_act_minus_ras_slash_GEF_star__minus_act_minus_ras_cplx [geometry]
   rate = k1 * Ras_slash_GDP_minus_Ras * Ras_slash_GEF_star_ - k2 * Ras_slash_GEF_star__slash_GEF_star__minus_act_minus_ras_slash_GEF_star__minus_act_minus_ras_cplx
   with k1 = 2.97e-16 litre^2 10^-6 mole^-1 second^-1, k2 = 1.2e-16 litre second^-1
   Kinetics same as GEF-bg-act-ras
141. Ras_slash_GEF_star__slash_GEF_star__minus_act_minus_ras_2: Ras_slash_GEF_star__slash_GEF_star__minus_act_minus_ras_slash_GEF_star__minus_act_minus_ras_cplx [geometry] => Ras_slash_GTP_minus_Ras [geometry] + Ras_slash_GEF_star_ [geometry]
   rate = k3 * Ras_slash_GEF_star__slash_GEF_star__minus_act_minus_ras_slash_GEF_star__minus_act_minus_ras_cplx
   with k3 = 3e-17 litre second^-1
142. Ras_slash_GAP_slash_GAP_minus_inact_minus_ras_1: Ras_slash_GTP_minus_Ras [geometry] + Ras_slash_GAP [geometry] <=> Ras_slash_GAP_slash_GAP_minus_inact_minus_ras_slash_GAP_minus_inact_minus_ras_cplx [geometry]
   rate = k1 * Ras_slash_GTP_minus_Ras * Ras_slash_GAP - k2 * Ras_slash_GAP_slash_GAP_minus_inact_minus_ras_slash_GAP_minus_inact_minus_ras_cplx
   with k1 = 7.42284e-14 litre^2 10^-6 mole^-1 second^-1, k2 = 6e-14 litre second^-1
   From Eccleston et al JBC 268(36)pp27012-19 get Kd < 2uM, kcat - 10/sec From Martin et al Cell 63 843-849 1990 get Kd ~ 250 nM, kcat = 20/min I will go with the Eccleston figures as there are good error bars (10%). In general the values are reasonably close. k1 = 1.666e-3/sec, k2 = 1000/sec, k3 = 10/sec (note k3 is rate-limiting) 5 Nov 2002: Changed ratio term to 4 from 100. Now we have k1=8.25e-5; k2=40, k3=10. k3 is still rate-limiting.
143. Ras_slash_GAP_slash_GAP_minus_inact_minus_ras_2: Ras_slash_GAP_slash_GAP_minus_inact_minus_ras_slash_GAP_minus_inact_minus_ras_cplx [geometry] => Ras_slash_GDP_minus_Ras [geometry] + Ras_slash_GAP [geometry]
   rate = k3 * Ras_slash_GAP_slash_GAP_minus_inact_minus_ras_slash_GAP_minus_inact_minus_ras_cplx
   with k3 = 1.5e-14 litre second^-1
144. Ras_slash_CaM_minus_GEF_slash_CaM_minus_GEF_minus_act_minus_ras_1: Ras_slash_GDP_minus_Ras [geometry] + Ras_slash_CaM_minus_GEF [geometry] <=> Ras_slash_CaM_minus_GEF_slash_CaM_minus_GEF_minus_act_minus_ras_slash_CaM_minus_GEF_minus_act_minus_ras_cplx [geometry]
   rate = k1 * Ras_slash_GDP_minus_Ras * Ras_slash_CaM_minus_GEF - k2 * Ras_slash_CaM_minus_GEF_slash_CaM_minus_GEF_minus_act_minus_ras_slash_CaM_minus_GEF_minus_act_minus_ras_cplx
   with k1 = 2.97e-16 litre^2 10^-6 mole^-1 second^-1, k2 = 1.2e-16 litre second^-1
   Kinetics same as GEF-bg_act-ras

This is Ajay_Bhalla_2004_PKM_Tuning (BioModels MODEL9089491423).

Publication: PMID 15548210 (part 3 of 4)